Quinidine
organism not stated, Comparative Toxicogenomics Database, MeSH D011802

Quinidine results in decreased activity of protein:
- ABCB1 (PMID 15089813)
- CYP2D6 (PMID 10828259)
- CYP3A4 (PMID 11274899)

Quinidine binds to protein:
- ABCB1 (PMID 19053318)

Quinidine affects the activity of protein:
- CYP2D6 (PMID 18292293)

Quinidine results in decreased activity of:
- CYP2D6 (PMID 19053182)

Quinidine analog results in decreased activity of protein:
- SLC22A1 (PMID 21140131)

Interactions in context:
- Ciprofloxacin inhibits the reaction [CYP3A4 protein results in increased metabolism of Quinidine] (PMID 15869686)
- CYP3A4 protein results in increased metabolism of Quinidine (PMID 15869686)
- Metronidazole inhibits the reaction [CYP3A4 protein results in increased metabolism of Quinidine] (PMID 15869686)
